Relations of Homo sapiens ethanolaminium(1+) in Recon X, through Pathway Commons
The pairs below are inferred automatically from reactions and complexes. Any citations are for those, not for the pair itself.

ethanolaminium(1+) is produced from L-serine; O-phosphonatoethanaminium(1-) [PMID 15175005]; anandamide [PMID 11585048, 12023533, 12060782]; phosphatidylethanolamine.
ethanolaminium(1+) is used to produce L-serine; O-phosphonatoethanaminium(1-); anandamide [PMID 11585048, 12023533, 12060782]; phosphatidylethanolamine.
ethanolaminium(1+) reacts with arachidonate [PMID 11585048, 12023533, 12060782]; phosphatidyl-L-serine.